Organism: Rattus norvegicus
Source: PhosphoSitePlus regulatory sites

Modified sites with a known effect (2):
- T135 phosphorylation: CLENAPDtAEFSREF | domain Secretogranin_V | function: enzymatic activity, induced | note: PCSK2 activation | PMID 25811241
- S139 phosphorylation: APDTAEFsREFQLDQ | domain Secretogranin_V | function: molecular association, regulation; activity, inhibited | protein binding: PCSK2 (induced) | PMID 16286464

Protein: Scg5 (secretogranin V)
Protein type: Chaperone; Secreted; Secreted, signal peptide
UniProt: P27682
